PPM1A (protein phosphatase, Mg2+/Mn2+ dependent, 1A)
Signalling relations curated in SPIKE. Organism: Homo sapiens.

- Upstream: MYC inhibits (-) PPM1A by transcription regulation. MYC putative target genes [Zeller 2006, PMID 17093053]
- Downstream: PPM1A inhibits (-) AMPK by dephosphorylation, acting on PRKAG1 [Li 2010, PMID 20010958]
- Downstream: PPM1A inhibits (-) SMAD2 by dephosphorylation [Lin 2006, PMID 16751101]
- Interacts with: SGO1 (Y2H) [PMID 17145710]; SGO2 (Y2H) [PMID 17145710]; DVL2 (IP) [PMID 16713569]; LXN (Y2H) [PMID 17145710, 17353931]; SMAD2 [PMID 16751101]